# HK2
Organism: Homo sapiens

Complexes listed under this subunit:
1. HK2 x2 [PDB; PDB:5hfu, PDB:2nzt, PDB:5hex]